Organism: Homo sapiens

Receptors in cell-cell communication lists:
- TEK (Angiopoietin-1 receptor): listed by Baccin 2019 (via LIANA), CellCall (via LIANA), CellChatDB (via LIANA), CellChatDB v2, CellPhoneDB v5, CellTalkDB, Cellinker (via LIANA), ConnectomeDB2025, EMBRACE (via LIANA), ICELLNET v2, LIANA consensus, LRdb, NicheNet v1, NicheNet v2, OmniPath ligrecextra, Pavlicev 2017, Qiao 2014, Ramilowski 2015, Raredon 2019, connectomeDB2020, iTALK; ANGPT signalling; secreted signaling; Signaling by Angiopoietin; ligand-receptor; Growth factor; secreted ligand; literature supported; stimulation; ANGPT; PMID 20651738, 9723709, 9204896, 12427764, 21071413, 20708158, 15893672, 25237190, 16732286, 18988627, 23331499, 28396397
- TIE1 (Tyrosine-protein kinase receptor Tie-1): listed by Baccin 2019 (via LIANA), CellTalkDB, EMBRACE (via LIANA), LIANA consensus, LRdb, NicheNet v2, OmniPath ligrecextra, Ramilowski 2015, connectomeDB2020, iTALK; secreted ligand; putative; PMID 22342979, 27548530
- ITGA5+ITGB1: listed by CellChatDB (via LIANA), CellChatDB v2, Cellinker (via LIANA), ICELLNET v2, LIANA consensus; ANGPT signalling; secreted signaling; Cell adhesion; PMID 20651738, 25635707
- ITGA5 (Integrin alpha-5): listed by ConnectomeDB2025, NicheNet v1, NicheNet v2; predicted; PMID 16424009
- ITGB1 (Integrin beta-1): listed by ConnectomeDB2025, NicheNet v1, NicheNet v2; predicted; PMID 16424009, 25635707
- ITGAV (Integrin alpha-V): listed by ConnectomeDB2025; PMID 16424009

Ligand: ANGPT2
Protein name: Angiopoietin-2